dihydrofolate synthase (DHFS, UniProt F4JYE9)

Organism: Arabidopsis thaliana
EC: 6.3.2.12

Reactions catalysed:
7,8-Dihydropteroic acid + L-Glutamic acid + Adenosine triphosphate => Adenosine diphosphate + Phosphate + Hydrogen Ion + 7,8-dihydrofolate monoglutamate

Function:
Dihydrofolate (DHF) synthase is an enzyme in the mitochondrial matrix that catalyzes the reaction in folate biosynthesis whereby dihydropteroate is converted into dihydrofolate.